CPB1 protein (gene CPB1, UniProt A7YWU8, BMDBP02394)

Organism: Bos taurus
Type: enzyme
General function: Amino acid transport and metabolism

Associated metabolites:
Zinc